Organism: Homo sapiens
EC: 4.2.1.17
Copies in the complex: 6

Reactions catalysed:
3-Hydroxyhexadecanoyl-CoA <=> (2E)-Hexadecenoyl-CoA + Water
3-Hydroxytetradecanoyl-CoA <=> (2E)-Tetradecenoyl-CoA + Water
3-Hydroxydecanoyl-CoA <=> (2E)-Decenoyl-CoA + Water
3-Hydroxyoctanoyl-CoA <=> (2E)-Octenoyl-CoA + Water
3-Hydroxyhexanoyl-CoA <=> (2E)-Hexenoyl-CoA + Water
3-Hydroxybutyryl-CoA <=> Crotonoyl-CoA + Water
3-Hydroxydodecanoyl-CoA => (2E)-Tetradecenoyl-CoA + Water

Function:
Straight-chain enoyl-CoA thioesters from C4 up to at least C16 are processed, although with decreasing catalytic rate.

Enzyme or complex: Enoyl-CoA hydratase, mitochondrial (ECHS1, UniProt P30084)